Pathway figure: Interplay of major zonation signaling pathways
Paper: Liver Zonation in Health and Disease: Hypoxia and Hypoxia-Inducible Transcription Factors as Concert Masters. Thomas Kietzmann. Int J Mol Sci. 2019 May;20(9):2347. PMC6540308, F2

Caption: Interplay of major zonation signaling pathways. The sinusoids facilitate free exchange of nutrients, metabolites, and various substrates, such as oxygen. Although the gradient may vary, the periportal to perivenous oxygen gradient (in blue) exists inevitably under almost all conditions. Hypoxia-inducible factors (HIFs) may be major orchestrators since they adapt the gene expression profile in response to changing oxygen tensions. The HIF system in hepatocytes but also in the other sinusoidal cells can undergo cross-talks with other major zonation regulating pathways such as the WNT/β-catenin pathway and associated components, hormone and growth factor signaling pathways, the Hippo pathway and the hedgehog (HH) pathway. All these pathways and factors exempt the oxygen gradient; depend, to the more or lesser extent, on the presence of specific ligands which are secreted from other cells than the hepatocytes, e.g., liver endothelial cells which contribute to the synthesis of certain WNTs, whereas cholangiocytes and stellate cells can secrete hedgehog ligands. PT, portal tract consisting of branches from the hepatic artery (HA), portal vein (PV) and a bile duct; CV, central vein.
